Causal activity model. Organism: Danio rerio.

1. activity of pkd2 [PMID 42141135]
   is causally upstream of or within renal filtration [PMID 42141135]

2. activity of pkd2 [PMID 42141135]
   is causally upstream of or within notochord development [PMID 42141135]

3. activity of rassf4a [PMID 42141135]
   is causally upstream of or within notochord development [PMID 42141135]

Gene products: pkd2, rassf4a

Model: Notochord development enabled by pkd2 and rassf4a Drer